Organism: Saccharomyces cerevisiae S288C

Components:
- zinc(2+) (CHEBI:29105)
- SEC23 (Protein transport protein SEC23, UniProt P15303)
- SFB3 (SED5-binding protein 3, UniProt P38810)

Evidence: biological system reconstruction evidence based on inference from background scientific knowledge used in manual assertion (ECO:0005547)
References: PMID 25936552, PMID 11086000

Complex: SEC23-LST1 COPII cargo recruitment complex
Complex Portal accession: CPX-1341

Adapter complex which interacts with the COPII coat (CPX-2523) to recruit specific cargo proteins, such as PMA1 (P05030), the essential plasma membrane ATPase, into the membrane vesicles that export newly synthesised proteins from the endoplasmic reticulum. Requires the presence of SEC23/SEC24 in the COPII coat for activity. Required for the export of glycosylphosphatidylinositol-anchored proteins to the Golgi apparatus through interaction with the EMP24 complex (CPX-1698).

Gene Ontology: intracellular protein transport (GO:0006886); COPII vesicle coat (GO:0030127); cargo loading into COPII-coated vesicle (GO:0090110)